# The Poly Acetyl Glucosamine Porin (PgaA) Family (TC 1.B.55)

Transporter Classification Database family. Class 1: Channels/Pores; subclass 1.B: β-Barrel Porins. Superfamily: Outer Membrane Pore-forming Protein I (OMPP-I) Superfamily.

The linear homopolymer poly-beta-1,6-N-acetyl-D-glucosamine (beta-1,6-GlcNAc; PGA) serves as an adhesin for the maintenance of biofilm structural stability in diverse eubacteria. Its function in Escherichia coli K-12 requires the gene products of the pgaABCD operon, all of which are necessary for biofilm formation. PgaC is an apparent glycosyltransferase that is required for PGA synthesis, and PgaD is also needed for PGA formation. Deletion of genes for the predicted outer membrane proteins PgaA and PgaB did not prevent PGA synthesis but did block its export at the cell poles, the initial attachment site for biofilm formation (Itoh et al., 2008). PgaA contains a predicted beta-barrel porin and a superhelical domain containing tetratricopeptide repeats, which may mediate protein-protein interactions. It may form the outer membrane secretin for PGA. PgaB contains predicted carbohydrate binding and polysaccharide N-deacetylase domains. Overexpression of pgaB increases the primary amine content (glucosamine) of PGA. Site-directed mutations targeting the N-deacetylase catalytic activity of PgaB blocked PGA export and biofilm formation, implying that N-deacetylation promotes PGA export through the PgaA porin.

The generalized reaction catalyzed by PgaA is:

deacetylated PGA (periplasm) → deacetylated PGA (cell surface)